FliA regulon
Desulfovibrio salexigens DSM 2638, RegPrecise 3

Biological process: Motility
Regulator family: Sigma70
Regulator locus tag: Desal_2597
Regulog: FliA - Desulfovibrionales
Regulator type: Transcription factor
Size: 11 genes in 5 operons
Method: comparative genomics reconstruction; positions are relative to the first gene's start codon

Regulated operons:
Operon fliS-Desal_1247-Desal_1246-Desal_1245-Desal_1244-Desal_1243
  Site: TAAGGTTT-(12)-GCCGATCA at -50 (score 6.9)
  fliS (Desal_1248): Flagellar biosynthesis protein FliS
  Desal_1247: glycosyl transferase, group 1 family protein
  Desal_1246: hypothetical protein
  Desal_1245: MJ0042 family finger-like protein
  Desal_1244: conserved hypothetical protein
  Desal_1243: lipoprotein, putative
Operon Desal_0030
  Site: TAAATTTC-(11)-GACGATAG at -89 (score 6.7)
  Desal_0030: Anti-sigma-28 factor FlgM family protein
Operon Desal_1021-flgM
  Site: TAAAGATT-(12)-ACCGATAA at -52 (score 7.9)
  Desal_1021: hypothetical protein
  flgM (Desal_1020): negative regulator of flagellin synthesis FlgM
Operon Desal_0278
  Site: TAAACAAA-(11)-GCCGATAT at -51 (score 6.8)
  Desal_0278: hypothetical protein
Operon Desal_2002
  Site: TAAAGGAA-(11)-GTCGATAC at -74 (score 6.7)
  Desal_2002: conserved hypothetical protein
